phenylalanine N-monooxygenase
KEGG ortholog K12153
Symbol: CYP79A2
EC: 1.14.14.40

Reactions catalysed:
* L-Phenylalanine + 2 Oxygen + 2 [Reduced NADPH---hemoprotein reductase] <=> (Z)-Phenylacetaldehyde oxime + 2 [Oxidized NADPH---hemoprotein reductase] + CO2 + 3 H2O (R08652)
* L-Phenylalanine + 2 Oxygen + 2 [Reduced NADPH---hemoprotein reductase] <=> (E)-Phenylacetaldoxime + 2 [Oxidized NADPH---hemoprotein reductase] + CO2 + 3 H2O (R09578)
* L-Phenylalanine + Oxygen + [Reduced NADPH---hemoprotein reductase] <=> N-Hydroxy-L-phenylalanine + [Oxidized NADPH---hemoprotein reductase] + H2O (R09579)
* N-Hydroxy-L-phenylalanine + Oxygen + [Reduced NADPH---hemoprotein reductase] <=> N,N-Dihydroxy-L-phenylalanine + [Oxidized NADPH---hemoprotein reductase] + H2O (R09580)
* N,N-Dihydroxy-L-phenylalanine <=> (E)-Phenylacetaldoxime + CO2 + H2O (R09581)

Pathways:
* Cyanoamino acid metabolism (map00460)
* Glucosinolate biosynthesis (map00966)
* Metabolic pathways (map01100)
* Biosynthesis of secondary metabolites (map01110)
* 2-Oxocarboxylic acid metabolism (map01210)

Functional classification:
* KEGG Orthology (KO) > Brite Hierarchies > Protein families: metabolism > Cytochrome P450
* Enzymes > 1. Oxidoreductases > 1.14  Acting on paired donors, with incorporation or reduction of molecular oxygen > 1.14.14  With reduced flavin or flavoprotein as one donor, and incorporation of one atom of oxygen into the other donor > 1.14.14.40  phenylalanine N-monooxygenase
* Cytochrome P450 > Cytochrome P450, plant type > CYP79 family

Genes in model organisms:
* Arabidopsis thaliana (thale cress): CYP79A2, CYP79A3P

References:
* Wittstock U and Halkier BA. Cytochrome P450 CYP79A2 from Arabidopsis thaliana L. Catalyzes the conversion of L-phenylalanine to phenylacetaldoxime in the biosynthesis of benzylglucosinolate. J Biol Chem 275:14659-66 (2000) doi:10.1074/jbc.275.19.14659
